Gluconeogenesis in Endomicrobium trichonymphae

Class: Carbohydrate biosynthesis

Member: Glucose-6-phosphate isomerase, gene pgi (TGRD_418), UniProt B1H069, EC 5.3.1.9
  alpha-D-glucose 6-phosphate = beta-D-fructose 6-phosphate [RHEA:11816]
  Location: Cytoplasm
  Function: Catalyzes the reversible isomerization of glucose-6-phosphate to fructose-6-phosphate.
  Evidence for the pathway: by sequence model
Member: Triosephosphate isomerase, gene tpiA (TGRD_312), UniProt B1GZW3, EC 5.3.1.1
  D-glyceraldehyde 3-phosphate = dihydroxyacetone phosphate [RHEA:18585]
  Location: Cytoplasm
  Function: Involved in the gluconeogenesis. Catalyzes stereospecifically the conversion of dihydroxyacetone phosphate (DHAP) to D-glyceraldehyde-3-phosphate (G3P).
  Evidence for the pathway: by sequence model
